Akap11 (MGI:MGI:2684060)
Organism: Mus musculus
Type: Gene Ontology causal activity model

Annotated activities:
- Akap11 has kinase regulator activity [sequence orthology: GO_REF:0000008]
- Akap11 has protein binding; input Spatc1l [physical interaction: PMID 30026308]
Other statements:
- Akap11 (located in peroxisome) [sequence orthology: GO_REF:0000008]